Organism: Clostridium acetobutylicum ATCC 824
Source: RegPrecise 3
Regulator type: RNA regulatory element
Size: 2 genes in 2 operons
Method: comparative genomics reconstruction; positions are relative to the first gene's start codon

Regulated operons:
Operon leuS
  Element: TTTAAAAGCTTTGAA... at -244 (score 129.1)
  leuS (CAC0646): Leucyl-tRNA synthetase (EC 6.1.1.4)
Operon leuA
  Element: ATATTGCTATGAACA... at -310 (score 123.4)
  leuA (CAC0273): 2-isopropylmalate synthase (EC 2.3.3.13)

Regulon: T-box(Leu) regulon
Biological process: Amino acid metabolism
Effector: Leu-tRNA
Regulator family: RF00230
Regulog: T-box(Leu) - Clostridiaceae
